Organism: Homo sapiens
Modification: dephosphorylation

Substrates and sites (the sources may list a subunit or partner of the modifying enzyme):
EZR: Thr567 [DEPOD, SIGNOR; PMID 18078820]
ITGB1: Tyr783 [SIGNOR; PMID 23092334]
KRT8: Ser74 [DEPOD, SIGNOR; PMID 19115206]; Ser432 [DEPOD, SIGNOR; PMID 19115206]

Enzyme: PTP4A3
Protein name: Protein tyrosine phosphatase type IVA 3